methanethiosulfonate
Cimex lectularius, Comparative Toxicogenomics Database, MeSH C074502

Methanethiosulfonate results in decreased activity of protein:
- ACHE (PMID 20109441)
